1,2-epoxy-2-methylpropane (cpd35128) in ModelSEED biochemistry

formula C4H8O, charge 0, mass 72.107; SMILES CC1(C)CO1; InChIKey GELKGHVAFRCJNA-UHFFFAOYSA-N

Synonyms: dimethyloxirane

MetaCyc CPD-19010

Formed in:
- NADH + O2 + H+ + 2-methylprop-1-ene => H2O + NAD + 1,2-epoxy-2-methylpropane (rxn46199)
Consumed in:
- H2O + 1,2-epoxy-2-methylpropane <=> 2-methyl-1,2-propanediol (rxn48384)